Hydrogen sulfide biosynthesis in Acidianus sp. (strain A1-3)

Class: Sulfur metabolism

Member: Carbon disulfide hydrolase, gene csh, UniProt G0WXL9, EC 3.13.1.5
  carbon disulfide + 2 H2O = 2 hydrogen sulfide + CO2 + 2 H(+) [RHEA:38143] PMID:22012399
  Cofactors: Zn(2+)
  Function: Catalyzes the conversion of carbon disulfide into hydrogen sulfide and carbon dioxide, with carbonyl sulfide as an intermediate. Likely plays a key role in sulfur metabolism that allows Acidianus sp. A1-3 to grow on carbon disulfide as the main carbon and energy source. Does not show carbonic anhydrase activity (hydration of CO(2) to carbonate).
  Evidence for the pathway: experimental (PMID:22012399)
